EC 2.3.1.16, acetyl-CoA C-acyltransferase (SABIO-RK enzyme)
Other names: KAT; beta-ketoadipyl coenzyme A thiolase; acyl-CoA:acetyl-CoA C-acyltransferase; beta-ketothiolase; 3-ketoacyl-CoA thiolase; beta-ketoacyl coenzyme A thiolase; beta-ketoacyl-CoA thiolase; beta-ketoadipyl-CoA thiolase; 3-ketoacyl CoA thiolase; 3-ketoacyl coenzyme A thiolase; 3-ketoacyl thiolase; 3-ketothiolase; 3-oxoacyl-CoA thiolase; 3-oxoacyl-coenzyme A thiolase; 6-oxoacyl-CoA thiolase; acetoacetyl-CoA beta-ketothiolase; acetyl-CoA acyltransferase; ketoacyl-CoA acyltransferase; ketoacyl-coenzyme A thiolase; long-chain 3-oxoacyl-CoA thiolase; oxoacyl-coenzyme A thiolase; pro-3-ketoacyl-CoA thiolase; thiolase I; 2-methylacetoacetyl-CoA thiolase [misleading]
Class: Transferases > Acyltransferases > Acyltransferases

Reactions measured:
- 2 Acetyl-CoA <-> Coenzyme A + Acetoacetyl-CoA
- Acetyl-CoA + Acyl-CoA <-> Coenzyme A + 3-Oxoacyl-CoA
- Acetyl-CoA + Succinyl-CoA <-> Coenzyme A + 3-Oxoadipyl-CoA
- Acetyl-CoA + Propanoyl-CoA <-> Coenzyme A + 2-Methylacetoacetyl-CoA
- Acetyl-CoA + Butanoyl-CoA <-> Coenzyme A + 3-Oxohexanoyl-CoA
- Propanoyl-CoA + Choloyl-CoA <-> Coenzyme A + 3alpha,7alpha,12alpha-Trihydroxy-5beta-24-oxocholestanoyl-CoA
- Acetyl-CoA + Octanoyl-CoA <-> Coenzyme A + 3-Oxodecanoyl-CoA
- Acetyl-CoA + Lauroyl-CoA <-> Coenzyme A + 3-Oxotetradecanoyl-CoA
- Acetyl-CoA + Myristoyl-CoA <-> Coenzyme A + 3-Oxopalmitoyl-CoA
- Propanoyl-CoA + Chenodeoxycholoyl-CoA <-> Coenzyme A + 3alpha,7alpha-Dihydroxy-5beta-cholestanoyl-CoA
- Acetyl-CoA + Decanoyl-CoA <-> Coenzyme A + 3-Oxododecanoyl-CoA
- Acetyl-CoA + Hexanoyl-CoA <-> Coenzyme A + 3-Oxooctanoyl-CoA
- Propanoyl-CoA + Chenodeoxyglycocholoyl-CoA <-> Coenzyme A + 3alpha,7alpha-Dihydroxy-5beta-24-oxocholestanoyl-CoA
- Coenzyme A + 3-Oxohexadecandioyl-CoA <-> Acetyl-CoA + Tetradecandioyl-CoA
- Coenzyme A + 3-Oxo-2-methylpalmitoyl-CoA <-> Propanoyl-CoA + Myristoyl-CoA
- Acetyl-CoA + Acetyldithio-CoA <-> Coenzyme A + 3-Oxobutanoyldithio-CoA
- Butanoyl-CoA + Acetyldithio-CoA <-> Coenzyme A + 3-Oxohexanoyldithio-CoA
- Hexanoyl-CoA + Acetyldithio-CoA <-> Coenzyme A + 3-Oxooctanoyldithio-CoA
- Octanoyl-CoA + Acetyldithio-CoA <-> Coenzyme A + 3-Oxodecanoyldithio-CoA
- Lauroyl-CoA + Acetyldithio-CoA <-> Coenzyme A + 3-Oxotetradecanoyldithio-CoA
- Myristoyl-CoA + Acetyldithio-CoA <-> Coenzyme A + 3-Oxopalmitoyldithio-CoA
- Decanoyl-CoA + Acetyldithio-CoA <-> Coenzyme A + 3-Oxododecanoyldithio-CoA
- Coenzyme A + 3-Ketopentanoyl-CoA <-> Acetyl-CoA + 3-Oxopropionyl-CoA
- Coenzyme A + 3-Oxohexanoyl-CoA <-> Acetyl-CoA + 3-Ketobutanoyl-CoA
- Coenzyme A + 3-Oxooctanoyl-CoA <-> Acetyl-CoA + 3-Oxohexanoyl-CoA
- Coenzyme A + 3-Ketodecanoyl-CoA <-> Acetyl-CoA + 3-Oxooctanoyl-CoA
- Coenzyme A + 3-Oxododecanoyl-CoA <-> Acetyl-CoA + 3-Ketodecanoyl-CoA
- Coenzyme A + 3,22-Dioxo-chol-4-ene-24-oyl-CoA <-> Acetyl-CoA + 3-Oxo-pregn-4-ene-20-carboxyl-CoA